Compound: (2,3-Dihydroxybenzoyl)adenylate
KEGG compound C04030

Properties:
* Formula: C17H18N5O10P
* Exact mass: 483.0791
* Mol weight: 483.33

Reactions:
* ATP + 2,3-Dihydroxybenzoate <=> Diphosphate + (2,3-Dihydroxybenzoyl)adenylate (R01504, EC 6.2.1.71)
* (2,3-Dihydroxybenzoyl)adenylate + Aryl-carrier protein <=> AMP + 2,3-Dihydroxybenzoyl-[aryl-carrier protein] (R12776, EC 6.2.1.71)

Cross-references:
* PubChem: 6734
* PDB-CCD: J2J[PDBj]
* NIKKAJI: J2.745.371F
